Organism: Shigella boydii serotype 18 (strain CDC 3083-94 / BS512)

Member: 7-cyano-7-deazaguanine synthase, gene queC (SbBS512_E0367), UniProt B2U4P9, EC 6.3.4.20
  7-carboxy-7-carbaguanine + NH4(+) + 2 ATP => 7-cyano-7-carbaguanine + 2 AMP + 2 diphosphate + 2 H(+) [RHEA:27982]
  7-carboxy-7-carbaguanine + ATP + H(+) => 7-carboxyadenylyl-7-carbaguanine + diphosphate [RHEA:85175]
  7-carboxyadenylyl-7-carbaguanine + NH4(+) => 7-amido-7-carbaguanine + AMP + 2 H(+) [RHEA:85179]
  7-amido-7-carbaguanine + ATP => 7-iminomethyladenylyl-7-carbaguanine + diphosphate [RHEA:85183]
  7-iminomethyladenylyl-7-carbaguanine => 7-cyano-7-carbaguanine + AMP + H(+) [RHEA:85187]
  Cofactors: Zn(2+)
  Function: Catalyzes the ATP-dependent conversion of 7-carboxy-7-deazaguanine (CDG) to 7-cyano-7-deazaguanine (preQ(0)).
  Evidence for the pathway: by sequence model

Pathway: 7-cyano-7-deazaguanine biosynthesis (purine metabolism) in Shigella boydii serotype 18 (strain CDC 3083-94 / BS512).
